Pathway: phosphatidylethanolamine biosynthesis
Organism: Wigglesworthia glossinidia brevipalpis

Class: Phospholipid metabolism

Sub-pathway: phosphatidylethanolamine from CDP-diacylglycerol
Step 2 of 2: Phosphatidylserine decarboxylase proenzyme, gene psd (WIGBR4280), UniProt Q8D2C6, EC 4.1.1.65
  a 1,2-diacyl-sn-glycero-3-phospho-L-serine + H(+) = a 1,2-diacyl-sn-glycero-3-phosphoethanolamine + CO2 [RHEA:20828]
  Cofactors: pyruvate
  Location: Cell membrane; Peripheral membrane protein
  Function: Catalyzes the formation of phosphatidylethanolamine (PtdEtn) from phosphatidylserine (PtdSer).
  Evidence for the pathway: by sequence model
